Reaction: 50 CMP (MNXM1103302) + Phosphatidylserine (S. typhimurium) (MNXM680490) = CDP diacylglycerol (S. typhimurium) (MNXM497041) + 50 L-serine (MNXM737787)
Not balanced or not checked.
Compounds:
- CMP (MNXM1103302; chebi:60377), C9H12N3O8P, charge -2, SMILES NC1=NC(=O)N([C@@H]2O[C@H](COP(=O)([O-])[O-])[C@@H](O)[C@H]2O)C=C1
- Phosphatidylserine (S. typhimurium) (MNXM680490; seedM:cpd29726)
- CDP diacylglycerol (S. typhimurium) (MNXM497041; seedM:cpd29711)
- L-serine (MNXM737787; chebi:33384), C3H7NO3, charge 0, SMILES [NH3+][C@@H](CO)C(=O)[O-]

The same reaction in each source database:
- ModelSEED: L-Serine + 0.02 CDP diacylglycerol (S. typhimurium) = CMP + H+ + 0.02 Phosphatidylserine (S. typhimurium)

Names: Phosphatidylserine syntase (S. typhimurium); PSSA2_ST

Source identifiers: ModelSEED rxn30521
MetaNetX MNXR179252
